RHEA:41203: 1-hexadecanoyl-2-acetyl-sn-glycero-3-phosphocholine + H2O = 1-hexadecanoyl-sn-glycero-3-phosphocholine + acetate + H(+)

Left side:
- 1-hexadecanoyl-2-acetyl-sn-glycero-3-phosphocholine [1-palmitoyl-2-acetyl-sn-glycero-3-phosphocholine]: CHEBI:75219; formula C26H52NO8P, charge 0; SMILES CCCCCCCCCCCCCCCC(=O)OC[C@H](COP(=O)([O-])OCC[N+](C)(C)C)OC(C)=O
- H2O [water]: CHEBI:15377; formula H2O, charge 0; SMILES O
Right side:
- 1-hexadecanoyl-sn-glycero-3-phosphocholine: CHEBI:72998; formula C24H50NO7P, charge 0; SMILES CCCCCCCCCCCCCCCC(=O)OC[C@@H](O)COP(=O)([O-])OCC[N+](C)(C)C
- acetate: CHEBI:30089; formula C2H3O2, charge -1; SMILES CC(=O)[O-]
- H(+) [hydron]: CHEBI:15378; formula H, charge 1; SMILES [H+]
Reaction SMILES (left to right): CCCCCCCCCCCCCCCC(=O)OC[C@H](COP(=O)([O-])OCC[N+](C)(C)C)OC(C)=O.[H]O[H]>>CCCCCCCCCCCCCCCC(=O)OC[C@@H](O)COP(=O)([O-])OCC[N+](C)(C)C.CC(=O)[O-].[H+]
Status: approved, chemically balanced.

Enzymes curated in Swiss-Prot (5 proteins, 5 organisms):
- Homo sapiens (Human): PLA2G7, Platelet-activating factor acetylhydrolase (Q13093; physiological direction left-to-right; experimental; PMID:2040620)
- Bos taurus (Bovine): PLA2G7, Platelet-activating factor acetylhydrolase (Q28017; physiological direction left-to-right; by similarity)
- Canis lupus familiaris (Dog) (Canis familiaris): PLA2G7, Platelet-activating factor acetylhydrolase (Q28262; physiological direction left-to-right; by similarity)
- Cavia porcellus (Guinea pig): PLA2G7, Platelet-activating factor acetylhydrolase (P70683; physiological direction left-to-right; by similarity)
- Mus musculus (Mouse): Pla2g7, Platelet-activating factor acetylhydrolase (Q60963; physiological direction left-to-right; by similarity)

Literature: PMID:2040620
